(2-boronoethyl)-cysteine
Rattus norvegicus, Comparative Toxicogenomics Database, MeSH C425062

(2-boronoethyl)-cysteine binds to protein:
- Arg1 (PMID 21728378)
